A drug

## Properties
Formula: C204H278N59O111P17S17
Exact mass: 6399.8714
Mol weight: 6404.3778
Type: Antisense oligonucleotide
Sequence: ugugctattc tgtgaauu

## Efficacy
Antineoplastic, Translation inhibitor, Survivin inhibitor

## Targets
BIRC5 (mRNA)

## Pathways of the targets
Pathways in cancer (hsa05200)

Name of this drug: Gataparsen (USAN/INN)
KEGG drug D09909

## Classification
Target-based classification of drugs > Not elsewhere classified > Cellular process > Apoptosis > BIRC5

## Comment
Chemical structure group: DG01431

## Cross-references
CAS: 1065019-70-6
PubChem: 124490616
